Target: POLR3H
Organism: Homo sapiens
Identifier: Q9Y535
Protein name: DNA-directed RNA polymerase III subunit RPC8

Regulation collected from pathway and interaction resources:
- Signalling regulators without a cited paper, each activates POLR3H: NFIA, NFIB, NFIC, NFIX, SSB [Wang]
- Binding partners, no direction known: CRCP [HINT, HPRD; PMID 33335104, 33558764, 33558766, 33674783, 33961781, 34675218, 35271311, 37165065, 12391170]; POLR2E [HINT, Wang; PMID 33558764, 33961781, 35271311]; POLR2F [HINT, Wang; PMID 26496610, 33335104, 33558764, 33558766, 33674783, 33961781, 34675218, 35271311, 37165065]; POLR2H [HINT, Wang; PMID 33961781, 35271311]; POLR2L [HINT, Wang; PMID 33961781, 35271311]; POLR3A [HINT, Wang; PMID 33335104, 33558764, 33558766, 33674783, 33961781, 34675218, 35271311, 37165065]; POLR3B [HINT, Wang; PMID 33335104, 33558764, 33558766, 33674783, 33961781, 34675218, 35271311, 37165065]; POLR3D [HINT, Wang; PMID 33961781, 35271311]; POLR3E [HINT, Wang; PMID 26496610, 33961781, 35271311]; POLR3F [HINT, Wang; PMID 33961781, 35271311]; POLR3G [HINT, InnateDB; PMID 33558764, 33558766, 33674783, 33961781, 34675218, 35271311, 37165065, 19631370]

Intercellular roles and location: intracellular